Organism: Homo sapiens

Regulation collected from pathway and interaction resources:
1. Transcription factors without a cited paper, each regulates transcription of [this gene product]: ESR1 [ENCODE-proximal, KEGG, PAZAR, DoRothEA confidence A]
2. Binding partners, no direction known: KRT74 [HuRI, IntAct; PMID 32296183]; KRT81 [HuRI, IntAct; PMID 32296183]; KRT85 [HuRI, IntAct; PMID 32296183]

Intercellular roles and location: ecm, intracellular

Target: KRT37
Identifier: O76014
Protein name: Keratin, type I cuticular Ha7